plumbagin
Type: natural product

Targets:
1. EP300 lysine acetyltransferase [EP300] (inhibitor, inhibition; pIC50 4.6; human; PMID 19570987)
2. lysine acetyltransferase 2B [KAT2B] (inhibitor, inhibition; pIC50 4.3; human; PMID 19570987)